Pathway figure: Wnt negative regulation in ligand-dependent (LD) and ligand-independent (LI) tumours
Paper: Exploiting differential Wnt target gene expression to generate a molecular biomarker for colorectal cancer stratification. Sam O Kleeman, et al. Gut. 2020 Jun;69(6):1092-1103. PMC7212029, F6
Candidate Homo sapiens genes, from OCR of the figure and alias matching: NOTUM, LGR4, LGR5, RNF43, LRP6, LRP5, APC, NKD1, CAT

Caption: Model of Wnt negative regulation in ligand-dependent (LD) and ligand-independent (LI) tumours. In LD tumours, mutations in the synergistic RSPO axis upregulate Wnt signalling through an otherwise intact canonical Wnt signalling pathway. In this situation, appropriate upregulation of Wnt NRs (blue shapes) could restrain pathological Wnt pathway activity which generates a selective pressure for targeted methylation and epigenetic suppression of key Wnt NR activity (red borders). In LI tumours, downstream mutation in APC and CTNNB1 causes constitutive activation of Wnt intracellular signalling pathways rendering Wnt negative feedback functionally redundant and disconnecting the physiological negative regulator equilibrium.
